Pathway figure: Dual roles of NRF2 in tumor prevention and progression: possible implications in cancer treatment
Paper: The dual roles of NRF2 in tumor prevention and progression: possible implications in cancer treatment. Eui Jung Moon, et al. Free Radic Biol Med. ;0:292-299. PMC4339613, F3
Text mining of the figure suggests these Homo sapiens genes: VHL, MAF, KEAP1

Caption: Hypoxia inhibits prolyl hydroxylation of HIFα, which leads to its stabilization and activation as a heterodimer transcription factor with HIFβ. Free radicals produced by oxidative stresses are also known to activate the HIF-pathway. NRF2, a main regulator of the antioxidative responses, has been recently recognized as a tumorigenic factor, which plays a role under hypoxia. In human colorectal cancer cells, when NRF2 is deficient, the HIF-VEGF pathway and tumor angiogenesis are inhibited, indicating that these two proteins may cooperate for tumor progression [].
